Pathway: dTTP biosynthesis
Organism: Bacteroides fragilis (strain YCH46)

Class: Pyrimidine metabolism

Member: Thymidylate synthase, gene thyA (BF3734), UniProt Q64PV5, EC 2.1.1.45
  dUMP + (6R)-5,10-methylene-5,6,7,8-tetrahydrofolate = 7,8-dihydrofolate + dTMP [RHEA:12104]
  Location: Cytoplasm
  Function: Catalyzes the reductive methylation of 2'-deoxyuridine-5'-monophosphate (dUMP) to 2'-deoxythymidine-5'-monophosphate (dTMP) while utilizing 5,10-methylenetetrahydrofolate (mTHF) as the methyl donor and reductant in the reaction, yielding dihydrofolate (DHF) as a by-product. This enzymatic reaction provides an intracellular de novo source of dTMP, an essential precursor for DNA biosynthesis.
  Evidence for the pathway: by sequence model
